Reaction: H(+) + NADPH + trans-dotriaconta-2-enoyl-CoA = NADP(+) + dotriacontanoyl-CoA
Mass and charge balanced.
Compounds:
- H(+) (MNXM1; mnx:PROTON), H, charge 1, SMILES [H+]
- NADPH (MNXM738702; chebi:57783), C21H26N7O17P3, charge -4, SMILES NC(=O)C1=CN([C@@H]2O[C@H](COP(=O)([O-])OP(=O)([O-])OC[C@H]3O[C@@H](N4C=NC5=C4N=CN=C5N)[C@H](OP(=O)([O-])[O-])[C@@H]3O)[C@@H](O)[C@H]2O)C=CC1
- trans-dotriaconta-2-enoyl-CoA (MNXM819338; metacycM:CPD-22014), C53H92N7O17P3S, charge -4, SMILES CCCCCCCCCCCCCCCCCCCCCCCCCCCCC/C=C/C(=O)SCCNC(=O)CCNC(=O)[C@H](O)C(C)(C)COP(=O)([O-])OP(=O)([O-])OC[C@H]1O[C@@H](N2C=NC3=C2N=CN=C3N)[C@H](O)[C@@H]1OP(=O)([O-])[O-]
- NADP(+) (MNXM5; chebi:58349), C21H25N7O17P3, charge -3, SMILES NC(=O)C1=CC=C[N+]([C@@H]2O[C@H](COP(=O)([O-])OP(=O)([O-])OC[C@H]3O[C@@H](N4C=NC5=C4N=CN=C5N)[C@H](OP(=O)([O-])[O-])[C@@H]3O)[C@@H](O)[C@H]2O)=C1
- dotriacontanoyl-CoA (MNXM819336; metacycM:CPD-22011), C53H94N7O17P3S, charge -4, SMILES CCCCCCCCCCCCCCCCCCCCCCCCCCCCCCCC(=O)SCCNC(=O)CCNC(=O)[C@H](O)C(C)(C)COP(=O)([O-])OP(=O)([O-])OC[C@H]1O[C@@H](N2C=NC3=C2N=CN=C3N)[C@H](O)[C@@H]1OP(=O)([O-])[O-]

The same reaction in each source database:
- MetaCyc: dotriacontanoyl-CoA + NADP+ <= trans-dotriaconta-2-enoyl-CoA + NADPH + H+

Names: very-long-chain enoyl-CoA reductase
EC numbers: 1.3.1.93 (very-long-chain enoyl-CoA reductase)
Source identifiers: MetaCyc RXN-20343
MetaNetX MNXR164753
